Neuromast hair cell differentiation involved in neuromast regeneration enabled by gmds Drer
Organism: Danio rerio
Type: Gene Ontology causal activity model
Gene products: gmds

Activities:
1. activity of gmds [mutant phenotype: PMID 41097001]
   is causally upstream of or within neuromast hair cell differentiation involved in neuromast regeneration [mutant phenotype: PMID 41097001]